Ortholog: chromatin-remodeling ATPase INO80
KEGG ortholog K11665
Symbol: INO80, INOC1
EC: 5.6.2.-

Pathways:
- ATP-dependent chromatin remodeling (map03082)

Functional classification:
- KEGG Orthology (KO) > Brite Hierarchies > Protein families: genetic information processing > Chromosome and associated proteins
- Chromosome and associated proteins > Eukaryotic type > Chromatin remodeling factors > INO80 complex
- Chromosome and associated proteins > Eukaryotic type > Chromatin remodeling factors > INO80 complex (yeast)

Genes in model organisms:
- Homo sapiens (human): INO80
- Mus musculus (house mouse): Ino80
- Drosophila melanogaster (fruit fly): Ino80
- Saccharomyces cerevisiae (budding yeast): INO80
- Arabidopsis thaliana (thale cress): INO80
- Rattus norvegicus (rat): Ino80
- Danio rerio (zebrafish): ino80
- Schizosaccharomyces pombe (fission yeast): ino80
- Oryza sativa japonica (Japanese rice): 4332853

References:
- Jin J et al. A mammalian chromatin remodeling complex with similarities to the yeast INO80 complex. J Biol Chem 280:41207-12 (2005) doi:10.1074/jbc.M509128200
- Cai Y et al. Purification and assay of the human INO80 and SRCAP chromatin remodeling complexes. Methods 40:312-7 (2006) doi:10.1016/j.ymeth.2006.06.023
